inositol 1,3,4-trisphosphate
Mus musculus, Comparative Toxicogenomics Database, MeSH C058097

Effects on cell and tissue processes:
- inositol 1,3,4-trisphosphate results in increased regulation of membrane potential, in Neural Crest, Cell Line, Tumor (PMID 3494634)
